MNXR102194: Naphthalene epoxide exchange

Reaction: naphthalene 1,2-oxide [side 1] = naphthalene 1,2-oxide [side 2]
Mass and charge balanced. Transport between compartments.

The same reaction in each source database:
- BiGG EX_onpthl_e (Naphthalene epoxide exchange): Naphthalene epoxide [model boundary] = Naphthalene epoxide [extracellular]
- BiGG ONPTHLte (Xenobiotic transport): Naphthalene epoxide [cytosol] = Naphthalene epoxide [extracellular]
